4-Acetamidobutanoate (cpd01889) in ModelSEED biochemistry

formula C6H10NO3, charge -1, mass 144.0; SMILES CC(=O)NCCCC(=O)[O-]; InChIKey UZTFMUBKZQVKLK-UHFFFAOYSA-M

Synonyms: N-acetyl-4-aminobutyrate; N-acetyl-gamma-aminobutyrate; N4-Acetylaminobutanoate

KEGG C02946; MetaCyc CPD-35; ChEBI 11951; BiGG 4aabutn

Formed in:
- H2O + NAD + N4-Acetylaminobutanal => NADH + 2 H+ + 4-Acetamidobutanoate (rxn03423, EC 1.2.1.3)
Consumed in:
- H2O + 4-Acetamidobutanoate => Acetate + GABA (rxn01460, EC 3.5.1.63)